Organism: Vibrio parahaemolyticus RIMD 2210633
Source: RegPrecise 3
Regulator type: Transcription factor
Regulation mode: repressor
Size: 16 genes in 7 operons
Method: comparative genomics reconstruction; positions are relative to the first gene's start codon

Regulated operons:
- VC2551-zbp. Site: TGAGTGTTATATTATAACACCCG at -43 (score 5.3). Genes: VC2551 (VP0303): hypothetical protein; zbp (VP0302): Predicted zinc-binding protein.
- rpmE2-rpmJ2. Site: AAAATGTTATAACATAACAATTT at -41 (score 6.9). Genes: rpmE2 (VP2331): LSU ribosomal protein L31p; rpmJ2 (VP2330): LSU ribosomal protein L36p.
- znuA. Site: ATAATGTTATAATGTAACATTAT at -55 (score 6.8). Genes: znuA (VP0853): Zinc ABC transporter, periplasmic-binding protein ZnuA.
- znuC-znuB. Site: ATAATGTTACATTATAACATTAT at -46 (score 6.7). Genes: znuC (VP0852): Zinc ABC transporter, ATP-binding protein ZnuC; znuB (VP0851): Zinc ABC transporter, inner membrane permease protein ZnuB.
- ribA. Site: AAATTGTTATACTATAACAATTT at -207 (score 6.2). Genes: ribA (VP1921): GTP cyclohydrolase II (EC 3.5.4.25).
- omr-znuA2-znuB2. Sites: TAATTGTTATATTATAACAACTT at -62 (score 6.2); CATATGTTATAACATAACAATAA at -33 (score 6.3). Genes: omr (VPA1308): predicted zinc-related TonB-dependent outer membrane transporter; znuA2 (VPA1307): Zinc ABC transporter, periplasmic-binding protein ZnuA; znuB2 (VPA1306): Zinc ABC transporter, inner membrane permease protein ZnuB.
- VC2551-zbp-VV1_0719-VC2554-VC2555. Site: TGAGTGTTATATTATAACACCCG at -43 (score 5.3). Genes: VC2551 (VP0303): hypothetical protein; zbp (VP0302): Predicted zinc-binding protein; VV1_0719 (VP0301): ABC-type antimicrobial peptide transport system, ATPase component; VC2554 (VP0300): ABC-type antimicrobial peptide transport system, permease component; VC2555 (VP0299): FIG003461: hypothetical protein.

Regulon: Zur regulon
Biological process: Zinc homeostasis
Effector: Zinc ion, (Zn2+)
Regulator family: FUR
Regulator locus tag: VP2729
Regulog: Zur - Vibrionales
